SBML model, repository sybila/biodivine-boolean-models: Renin angiotensin (part 2 of 2)

Organism: Homo sapiens

- inflammatory response_phenotype: level 1 if sa50 = 1 or sa27 = 1 or sa156 = 1 or sa102 = 1; otherwise 0
   inputs: MRGPRD_cytoplasm (sa50) (activates), MAS1_cytoplasm (sa27) (activates), LNPEP_cytoplasm (sa156) (activates), AGTR1_cytoplasm (sa102) (activates)
   PMID 30918468, PMID 30918468, PMID 27038740, PMID 30404071
   The study evaluated the effects of angiotensin-(1-7) (Ang-(1-7)) and the novel renin-angiotensin system (RAS) peptide, alamandine, on resting (M0), proinflammatory M(LPS+IFN-gamma), and anti-inflammatory M(IL-4) macrophage phenotypes in vitro, as well as on specific immune cell populations and macrophage subsets into the pleural cavity of LPS-induced pleurisy in mice. The results showed that Ang-(1-7) and alamandine, through Mas and MrgD receptors, respectively, do not affect M0 macrophages but reduce the proinflammatory TNF-alpha, CCL2, and IL-1beta transcript expression levels in LPS+IFN-gam
- angiotensin III_simple_molecule: level 1 if sa23 = 1 and sa64 = 1; otherwise 0
   inputs: angiotensin II_simple_molecule_cytoplasm (activates), ENPEP_cytoplasm (sa64) (activates)
   PMID 8876246
   Mice received Ang II intracerebroventricularly in the presence or absence of the aminopeptidase A (APA) inhibitor, EC33 (3-amino-4-thio-butyl sulfonate) or of the aminopeptidase N (APN) inhibitor, EC27 (2-amino-pentan-1,5-dithiol). Ang II and Ang III levels were evaluated from hypothalamus homogenates by HPLC. EC33 increased the half-life of Ang II 2.6-fold and completely blocked the formation of Ang III, whereas EC27 increased the half-life of Ang III 2.3-fold. These results demonstrate that APA and APN are involved in vivo in the metabolism of brain Ang II and Ang III, respectively. PMID:887
- angiotensin IV_simple_molecule: level 1 if sa62 = 1 and sa65 = 1; otherwise 0
   inputs: angiotensin III_simple_molecule (activates), ANPEP  (activates)
   PMID 8876246
   Mice received Ang II intracerebroventricularly in the presence or absence of the aminopeptidase A (APA) inhibitor, EC33 (3-amino-4-thio-butyl sulfonate) or of the aminopeptidase N (APN) inhibitor, EC27 (2-amino-pentan-1,5-dithiol). Ang II and Ang III levels were evaluated from hypothalamus homogenates by HPLC. EC33 increased the half-life of Ang II 2.6-fold and completely blocked the formation of Ang III, whereas EC27 increased the half-life of Ang III 2.3-fold. These results demonstrate that APA and APN are involved in vivo in the metabolism of brain Ang II and Ang III, respectively. PMID:887
- ENPEP_cytoplasm (sa64): level 1 if sa162 = 1 and sa161 = 0 or sa162 = 1 and sa193 = 0; otherwise 0
   inputs: ENPEP_cytoplasm (sa162) (activates), QGC001_drug (inhibits), sex, male_phenotype_default_compartment (sa193) (inhibits)
   PMID 22710644, PMID 28174624
   We demonstrated here the antihypertensive effects of RB150, a prodrug of the specific and selective aminopeptidase A inhibitor, EC33, in spontaneously hypertensive rats, a model of human essential hypertension. PMID:22710644 Serum peptidases, such as angiotensin-converting enzyme (ACE), angiotensin-converting enzyme-2 (ACE2), neutral endopeptidase (NEP), aminopeptidase N (APN), and aminopeptidase A (APA), are important elements of the renin-angiotensin system (RAS). Dysregulation of these enzymes has been associated with hypertension and cardiovascular risk. In the present study, serum activit
- REN: level 1 if sa37 = 0; otherwise 0
   inputs: Calcitriol_simple_molecule_cell (inhibits)
   PMID 12122115
   In wild-type mice, inhibition of 1,25-dihydroxyvitamin D(3) [1,25(OH)(2)D(3)] synthesis also led to an increase in renin expression, whereas 1,25(OH)(2)D(3) injection led to renin suppression. PMID:12122115
- ACE2, soluble: level 1 if (sa43 = 1 or sa167 = 1) and sa30 = 1; otherwise 0
   inputs: ACE2_cytoplasm (sa30) (activates), ADAM17 (activates), AGTR1_cytoplasm (sa167) (activates)
   PMID 24227843, PMID 32333398, PMID 28512108
   ACE2, in particular its catalytic ectodomain, can be shed from cells into the circulation as soluble ACE2, an action mediated by the metalloprotease ADAM17, an activator of Notch pathway. PMID:32333398 ADAM17, the ACE2 sheddase, requires arginine and lysine residues within ACE2 amino acids 652 to 659 for receptor cleavage and competes with TMPRSS2 for ACE2 processing. PMID:24227843 Angiotensin II type 1 receptors promote ADAM17-mediated ACE2 shedding in the brain of hypertensive patients, leading to a loss in compensatory activity during neurogenic hypertension. PMID:28512108
- MAS1_cytoplasm (sa77): level 1 if sa195 = 0; otherwise 0
   inputs: aldosterone_simple_molecule (inhibits)
   PMID 31165585
   The aim of the study was to investigate whether aldosterone stimulation can modulate the intracellular RAS of immortalized human MCs by evaluating ANG-converting enzyme (ACE)/ANG II/ANG II receptor type 1 (AT1) and ANG-converting enzyme 2 (ACE2)/ANG (1-7)/MAS receptor axes. Aldosterone treatment decreased the protein expression of MAS receptor, but did not alter the expression or the catalytic activity of ACE2 and ANG (1-7) levels. Spironolactone modulated the localization of ANG II and AT1 receptor and decreased ANG (1-7) and MAS receptor levels. PMID:31165585
- angiotensin II_simple_molecule_default_compartment: level 1 if sa165 = 1; otherwise 0
   inputs: SARS-CoV-2 infection_phenotype (activates)
   PMID 32048163
   The Angiotensin II level in the plasma sample from 2019-nCoV infected patients was markedly elevated and linearly associated to viral load and lung injury. PMID:32048163
- angiotensin 1-7_simple_molecule_default_compartment: level 1 if sa95 = 1 and sa73 = 1; otherwise 0
   inputs: angiotensin II_simple_molecule_default_compartment (activates), ACE2, soluble (activates)
   PMID 28512108
   Soluble ACE2 is the main enzyme converting Ang II into Ang-(1–7) in human cerebrospinal fluid. PMID:28512108
- ACE2_cytoplasm (sa98): level 1 if sa30 = 1 and sa44 = 1 or (sa54 = 1 or sa202 = 1) and sa30 = 1; otherwise 0
   inputs: ACE2_cytoplasm (sa30) (activates), sex, male_phenotype_default_compartment (sa44) (activates), aging_phenotype (activates), hypertension_phenotype (activates)
   PMID 26171856, PMID 26010093, PMID 28174624, PMID 27965422
   Male rats showed higher cardiac ACE and ACE2 activity as well as hypertrophy compared to female rats. PMID:26171856 ACE and ACE2 activity were significantly higher in male compared to female spontaneously hypertensive rats. PMID:26010093 In women, significantly higher ACE2 serum activity was observed in older women compared to younger women. PMID:28174624 Serum ACE2 activity was the lowest in the healthy group and significantly increased in hypertensive patients, and further increased when hypertension was accompanied by heart failure with reduced ejection fraction, representing progression of
- ACE_cytoplasm (sa100): level 1 if sa28 = 1 and sa54 = 0 and sa44 = 0 or sa28 = 1 and sa195 = 1 or sa28 = 1 and sa202 = 1; otherwise 0
   inputs: ACE_cytoplasm (sa28) (activates), aging_phenotype (inhibits), sex, male_phenotype_default_compartment (sa44) (inhibits), aldosterone_simple_molecule (activates), hypertension_phenotype (activates)
   PMID 28174624, PMID 31165585, PMID 18403595
   Significantly lower APA and ACE serum activity were observed in older men compared to older women. Significantly lower ACE serum activity was detected in older men compared to younger men. PMID:28174624 Renal cortical ACE activity was significantly higher in female than in male WKY rats. ACE2 activity did not differ significantly in male and female WKY rats in the renal cortex. PMID:23547034 The aim of the study was to investigate whether aldosterone stimulation can modulate the intracellular RAS of immortalized human MCs by evaluating ANG-converting enzyme (ACE)/ANG II/ANG II receptor type 1
- AGTR1_cytoplasm (sa102): level 1 if (sa23 = 1 or sa63 = 1 or sa51 = 1) and sa26 = 1 or sa26 = 1 and sa69 = 0 or sa26 = 1 and sa24 = 0; otherwise 0
   inputs: AGTR1_cytoplasm (sa26) (activates), angiotensin II_simple_molecule_cytoplasm (activates), angiotensin IV_simple_molecule (activates), angiotensin A_simple_molecule (activates), Losartan_drug (inhibits), angiotensin 1-7_simple_molecule_cytoplasm (inhibits)
   PMID 26497614, PMID 17630322, PMID 32333398, PMID 17138938, PMID 24530803, PMID 29928987
   Angiotensin II (ANGII) signaling, mediated via angiotensin II receptor type 1 (AGTR1) or type 2 (AGTR2), controls tissue remodeling in fibrosis, but the relevance of AGTR2 remains elusive. PMID:17630322 Chronic activation of the myocardial renin angiotensin system (RAS) elevates the local level of angiotensin II (Ang II) thereby inducing pathological cardiac hypertrophy, which contributes to heart failure. The authors report a novel paracrine mechanism between cardiac fibroblasts (CF)s and cardiomyocytes whereby Ang II induces pathological cardiac hypertrophy in rats. In cultured CFs, Ang II t
- angiotensin 1-4_simple_molecule: level 1 if sa121 = 1 and sa39 = 1; otherwise 0
   inputs: angiotensin 1-12_simple_molecule (activates), MME_cytoplasm (sa39) (activates)
   PMID 22490446
   The metabolism of Ang-(1-12) in renal cortical membranes also revealed the formation of Ang I; however, the main products were Ang-(1-7) and Ang-(1-4) at 129 and 310 fmol/mg/min protein (n=4), respectively. Neprilysin inhibition abolished these products and substantially reduced the overall metabolism of Ang-(1-12). Incubation of Ang-(1-12) with either human or mouse neprilysin revealed identical products. PMID:22490446
- AGTR1_cytoplasm (sa140): level 1 if sa23 = 1 and csa9 = 0; otherwise 0
   inputs: MAS1:AGTR1_complex (inhibits), angiotensin II_simple_molecule_cytoplasm (activates)
   PMID 15809376
   The G-protein-coupled receptor Mas, encoded by the Mas proto-oncogene, has been identified as an endogenous receptor for the heptapeptide angiotensin-(1-7); however, the receptor is also suggested to be involved in actions of angiotensin II. The study tested whether this could be mediated indirectly through an interaction with the angiotensin II type 1 receptor, AT1. In transfected mammalian cells, Mas was not activated by angiotensin II; however, AT1 receptor-mediated, angiotensin II-induced production of inositol phosphates and mobilization of intracellular Ca2+ was diminished by 50% after c
- ACE_cytoplasm (sa146): level 1 if sa29 = 1 and sa66 = 0 or sa29 = 1 and sa192 = 1; otherwise 0
   inputs: ACE_cytoplasm (sa29) (activates), Lisinopril_drug (inhibits), ABO blood group system_phenotype (activates)
   PMID 2550696, PMID 24803075, PMID 32343152, PMID 20066004, PMID 23937567
   We studied the efficacy of the ACE inhibitor lisinopril in treating overt proteinuria in comparison with the NSAID indomethacin, and evaluated some of the conditions that could influence this antiproteinuric effect. PMID:2550696 A non-significant trend was found in ACE activity among rs495828 genotype groups; however the polymorphism was significantly associated with ABO phenotype (p=0.007), which in turn was associated with ACE activity (p=0.029). PMID:24803075 That is, the GATC haplotype of the four poly-morphisms of the ABO gene (rs8176746, rs8176740, rs495828, rs12683493), which is prevale
- LNPEP_cytoplasm (sa156): level 1 if sa152 = 1 and sa63 = 1 or sa152 = 1 and sa160 = 1; otherwise 0
   inputs: LNPEP_cytoplasm (sa152) (activates), angiotensin IV_simple_molecule (activates), angiotensin 3-7_simple_molecule (activates)
   PMID 11707427, PMID 30934934
   The authors identify the AT4 receptor, by protein purification and peptide sequencing, to be insulin-regulated aminopeptidase (IRAP). HEK 293T cells transfected with IRAP exhibit typical AT4 receptor binding characteristics. PMID:11707427 Ang-(3–7) is an angiotensin peptide that was shown to bind to AT4R, with lower affinity compared to Ang-IV, leading to important effects in the brain and kidney. PMID:30934934
- oxidative stress_phenotype: level 1 if sa27 = 1 or sa102 = 1; otherwise 0
   inputs: MAS1_cytoplasm (sa27) (activates), AGTR1_cytoplasm (sa102) (activates)
   PMID 20581171, PMID 30404071, PMID 25666589
   ANG2 interaction with AT1R leads to vasoconstriction, cell growth, inflammation, fibrosis and oxidative stress. PMID:30404071 Co-incubation with losartan, an AT1R antagonist and Ang II, fully reversed the Ang II-induced oxidative stress in CATH.a cells, as the enhancement in NADPH oxidase activity and ROS generation was markedly attenuated. PMID:25666589
- angiotensin 3-7_simple_molecule: level 1 if sa24 = 1 or sa23 = 1 or sa63 = 1; otherwise 0
   inputs: angiotensin 1-7_simple_molecule_cytoplasm (activates), angiotensin II_simple_molecule_cytoplasm (activates), angiotensin IV_simple_molecule (activates)
   PMID 30934934, PMID 30934934, PMID 30934934
   Ang-(3–7) is an angiotensin peptide that was shown to bind to AT4R, with lower affinity compared to Ang-IV, leading to important effects in the brain and kidney. Ang-(3–7) can be produced by cleavage of Ang-(1–7), Ang-II, or Ang-IV by aminopeptidases or carboxypeptidases. Administration of Ang (3–7) intracerebroventricularly (i. c. v.) significantly enhanced learning and behavioral activity in rats. Co-treatment withthe ARB, losartan, only affected learning ability, without altering the behavioral activity. This suggests that Ang (3–7) is an active peptide that exerts its effects through diffe
- viral replication cycle_phenotype: level 1 if csa5 = 1; otherwise 0
   inputs: ACE2-Spike complex_complex (activates)
   PMID 32275855
   Recently, ACE2 was reported as an entry receptor for SARS-CoV-2. In this study, we present the crystal structure of the C-terminal domain of SARS-CoV-2 (SARS-CoV-2-CTD) spike (S) protein in complex with human ACE2 (hACE2), which reveals a hACE2-binding mode similar overall to that observed for SARS-CoV. PMID:32275855
- fibrosis_phenotype: level 1 if sa27 = 1 or sa25 = 1 or sa102 = 1; otherwise 0
   inputs: MAS1_cytoplasm (sa27) (activates), AGTR2_cytoplasm (sa25) (activates), AGTR1_cytoplasm (sa102) (activates)
   PMID 20581171, PMID 24463937, PMID 12754187
   MAS1 decreases fibroses in rats after angiotensin 1-7 treatment in bleomycin pre-treated rats. PMID:20581171 AGTR2 decreases fibrosis in rats after angiotensin 1-9 treatment. PMID:24463937 In vitro, ANG II was a potent inducer of procollagen production in human lung fibroblasts via activation of the type 1 receptor and, at least in part, via the autocrine action of TGF-beta. ACE inhibitors and receptor antagonists, already widely used clinically, should be assessed as potential new therapies for fibrotic lung disease. PMID:12754187
- thrombosis_phenotype: level 1 if sa27 = 1 or sa102 = 1; otherwise 0
   inputs: MAS1_cytoplasm (sa27) (activates), AGTR1_cytoplasm (sa102) (activates)
   PMID 18026570, PMID 23884911
   Ang-(1-7) inhibited thrombus formation in Mas+/+ mice. This effect was abolished in Mas-/-mice. PMID:18026570 ACE2 alternatively converts angiotensin (Ang) II into Ang-(1-7) and Ang I into Ang-(1-9). The study investigated the influence of Ang-(1-9) on stasis-induced venous thrombosis in the rat. The contribution of coagulation and fibrinolytic systems, angiotensin receptor type 1 (AT1) and MAS receptor in the mode of Ang-(1-9) action was also determined. Ang-(1-9) enhanced thrombosis development, decreased plasma concentration of tissue plasminogen activator and increased the level of its inh
- neurodegeneration_phenotype: level 1 if sa156 = 1; otherwise 0
   inputs: LNPEP_cytoplasm (sa156) (activates)
   PMID 32127770
   Ang IV acts via angiotensin receptor type 4 to mediate protective mechanisms in neurodegenerative diseases. PMID:32127770
- MME_cytoplasm (sa194): level 1 if sa39 = 1 and sa44 = 1; otherwise 0
   inputs: MME_cytoplasm (sa39) (activates), sex, male_phenotype_default_compartment (sa44) (activates)
   PMID 28174624
   In contrast, younger (younger than 55 years) men had significantly higher values of NEP (MME) serum activity than younger women. PMID:28174624
- aldosterone_simple_molecule: level 1 if sa204 = 1; otherwise 0
   inputs: AGTR1_cytoplasm (sa204) (activates)
   PMID 1338730
   The role of the angiotensin I1 (AII) receptor subtypes on steroidogenesis was studied by examining the relationship between binding inhibition potency of the AI1 receptor subtype antagonists and their ability to inhibit aldosterone production in isolated adrenal glomerulosa cells. Incubation of the cells with AI1 resulted in the characteristic dose-dependent increase in aldosterone production. AT1 receptor antagonism inhibited the AII-induced aldosterone production, whereas AT2 receptor antagonism had no significant effect. The studies show that the actions of AI1 on intracellular signalling s
- cognition_phenotype: level 1 if sa102 = 1 or sa156 = 1; otherwise 0
   inputs: AGTR1_cytoplasm (sa102) (activates), LNPEP_cytoplasm (sa156) (activates)
   PMID 25124854, PMID 32127770, PMID 10234025, PMID 30934934
   Activation of AT1R by Ang II due to increased expression of ACE is known to play important role in vasoconstriction in the brain and impairs cognition. PMID:32127770 Genetic variants of AGTR1 (rs2638363, rs1492103, rs2675511) were independently associated with accelerated hippocampal volume loss over the four-year follow-up in the right but not left hemisphere in subjects aged 60 years or older. These AGTR1 risk alleles also predicted worse episodic memory performance but were not related to other cognitive measures. PMID:25124854 Application of an AT4 receptor agonist (Norleucinal) compensate
- pulmonary edema_phenotype: level 1 if sa102 = 1; otherwise 0
   inputs: AGTR1_cytoplasm (sa102) (activates)
   PMID 16007097
   AGTR1 inhibition rescues Sars-CoV-1 mediated pulmonary edema in Sars-CoV 1 infected mice. PMID:16007097
- platelet aggregation_phenotype: level 1 if sa102 = 1; otherwise 0
   inputs: AGTR1_cytoplasm (sa102) (activates)
   PMID 19834109
   Thrombin-induced platelet aggregation was dose-dependently inhibited in Agtr1(-/-) platelets compared with Agtr1(+/+) platelets, accompanied by the reduced expression and release of SDF-1alpha. PMID:19834109